Organism: Saccharomyces cerevisiae S288C
EC: 3.6.1.1
Location: Mitochondrion
General function: Involved in magnesium ion binding
Specific function: Involved in energy production. Its activity is stimulated by uncouplers of ATP synthesis

Reactions
Pyrophosphate + water => phosphate + hydron

Pathways
Oxidative phosphorylation (PW002461); Oxidative phosphorylation (ec00190)

Metabolites
Pyrophosphate; hydron; water; phosphate

Gene Ontology
Component: cytoplasm; cell part; intracellular part
Function: ion binding; cation binding; metal ion binding; hydrolase activity; magnesium ion binding; hydrolase activity, acting on acid anhydrides; hydrolase activity, acting on acid anhydrides, in phosphorus-containing anhydrides; pyrophosphatase activity; catalytic activity; inorganic diphosphatase activity; binding
Process: phosphorus metabolic process; phosphate metabolic process; metabolic process; cellular metabolic process

References
PMID 1648084, PMID 9169872, PMID 14562106, PMID 1321599

Protein: Inorganic pyrophosphatase, mitochondrial (PPA2, YMR267W, UniProt P28239); also called Pyrophosphate phospho-hydrolase, PPase